HLA-DQB1-AS1 (Homo sapiens): relations recorded in Comparative Toxicogenomics Database

HLA-DQB1-AS1 is affected by propofol [PMID 35238236].